EC 2.7.1.138: ceramide kinase (BRENDA) (part 1 of 4)
Reaction: ATP + ceramide = ADP + ceramide 1-phosphate
Class: Transferases > Transferring phosphorus-containing groups > Phosphotransferases with an alcohol group as acceptor
Synonyms: acylsphingosine kinase, ceramide kinase, CERK, DCERK protein, hCERK, kinase, acylsphingosine (phosphorylating), More
KEGG pathways: Biosynthesis of secondary metabolites; Glycerolipid metabolism; Glycerophospholipid metabolism; Sphingolipid metabolism
MetaCyc pathways: phosphatidate metabolism, as a signaling molecule; sphingolipid biosynthesis (plants); type I lipoteichoic acid biosynthesis (S. aureus)

Protein:
- Rattus norvegicus, Homo sapiens, Mus musculus, Cricetulus griseus, Drosophila melanogaster [Bajjalieh 1989, Kolesnick 1990, Bajjalieh 2000, Pettus 2003, Carre 2004, Yokota 2004, Kim 2005, Baumruker 2005, Mitsutake 2004, Mitsutake 2005, Wijesinghe 2005, Kim 2006, Inagaki 2006, Van Overloop 2007a, Mitra 2007, Lamour 2007, Don 2008, Munagala 2007, Van Overloop 2007b, Kumada 2007, Lamour 2008, Saxena 2008, Tsuji 2008, Date 2007, Boath 2008]
- further papers [Graf 2008b, Hinkovska-Galcheva 2008, Wijesinghe 2007, Graf 2008c, Shimizu 2009, Ruckhaeberle 2009, Niwa 2009, Dasgupta 2009]
- generation of CerK-null mice; Mus musculus [Mitsutake 2007]
- male C57/B16 N mice; Mus musculus [Van Overloop 2006]
- male Wistar rats; Rattus norvegicus [Van Overloop 2006]
- Cerk (D3Z9Y3) (gene CERK); Rattus norvegicus [Pastukhov 2014]
- CERK (Q6USK2); Arabidopsis thaliana [Yang 2019]
- Cerk (Q8K4Q7); Mus musculus, Mus musculus C57BL/6, Mus musculus C57BL/6J [Mitsutake 2010, Yu 2019, Won 2018, Kukreti 2020]
- Cerk (Q8K4Q7) (gene CERK); Mus musculus, Mus musculus BALB/c [Pastukhov 2014, Mietla 2013, Wijesinghe 2014]
- CERK (Q8TCT0); Homo sapiens [Sugiura 2002, Bektas 2003, Van Overloop 2006, Graf 2007, Rovina 2006, Graf 2008a, Lidome 2008, Rovina 2009, Murakami 2010, Chen 2010, Bini 2012, Hori 2020, Newcomb 2018]
- CERK (Q8TCT0) (gene CERK); Homo sapiens [Payne 2014, Wijesinghe 2014, Simanshu 2013]

Reaction and mechanism:
- ATP + ceramide = ADP + ceramide 1-phosphate (Leu10 in the pleckstrin homology domain of the enzyme is crucial for catalytic activity); Mus musculus [Kim 2005]
- ATP + ceramide = ADP + ceramide 1-phosphate (the secondary hydroxy group is not required for substrate recognition, preference for the D-erythro isomer, the enzyme is specific for th phosphorylation of the 1-hydroxy group); Homo sapiens [Van Overloop 2006]

Natural substrates and products:
- ceramide kinase is a calcium-sensor; Mus musculus [Mitsutake 2005]
- the enzyme does not play a role in neutrophil priming, the enzyme regulates the activity and translocalization of cytosolic phospholipase isozyme A2alpha, overview, the enzyme is involved in prostaglandin biosynthesis, i.e. intracellular arachidonic acid production, which is blocked by enzyme gene silencing; Homo sapiens [Baumruker 2005]
- the enzyme is a critical mediator of eicosanoid synthesis; Homo sapiens [Wijesinghe 2005]
- the enzyme is a mediator of calcium-dependent degranulation in mast cells; Mus musculus [Mitsutake 2004]
- ATP + C16-ceramide -> ADP + C16-ceramide 1-phosphate; Mus musculus, Homo sapiens [Van Overloop 2006]
- ATP + ceramide -> ADP + ceramide 1-phosphate; Homo sapiens, Mus musculus, Rattus norvegicus, Mus musculus BALB/c, Mus musculus C57BL/6, Mus musculus C57BL/6J, Arabidopsis thaliana [Carre 2004, Kim 2005, Mitsutake 2004, Mitsutake 2005, Wijesinghe 2005, Van Overloop 2006, Rovina 2009, Shimizu 2009, Ruckhaeberle 2009, Murakami 2010, Chen 2010, Niwa 2009, Payne 2014, Pastukhov 2014, Mietla 2013, Wijesinghe 2014, Simanshu 2013, Yu 2019, Hori 2020, Won 2018, Kukreti 2020, Newcomb 2018, Yang 2019]
- ATP + ceramide -> ADP + ceramide 1-phosphate (ceramide is an important regulator of photoreceptor viability); Drosophila melanogaster [Dasgupta 2009]
- ATP + ceramide -> ADP + ceramide 1-phosphate (ceramide phosphorylation may be associated with neurotransmitter release); Rattus norvegicus [Bajjalieh 1989]
- ATP + ceramide -> ADP + ceramide 1-phosphate (product: ceramide 1-phosphate is a lipid signalling molecule involved in regulation of many physiological processes related to cell proliferation, apoptosis, and inflammation, most of them in concert with sphingosine 1-phosphate, ceramide 1-phosphate might act via extracellular cell surface receptors or intracellularly as second messenger); Homo sapiens [Baumruker 2005]
- ATP + ceramide -> ADP + ceramide 1-phosphate (product: synthesis of the sphingolipid signaling molecule); Homo sapiens [Yokota 2004]
- ATP + N-hexadecanoyl-sphingenine -> ADP + N-hexadecanoyl-sphingenine 1-phosphate; Homo sapiens [Van Overloop 2006]
- ceramide + ATP -> ceramide 1-phosphate + ADP; Mus musculus, Homo sapiens [Mitra 2007, Lidome 2008, Lamour 2008, Saxena 2008]
- ceramide + ATP -> ceramide 1-phosphate + ADP (CERK and C1P are playing significant biological roles in cell-signaling cascades); Homo sapiens [Wijesinghe 2007]
- ceramide + ATP -> ceramide 1-phosphate + ADP (CERK and its product Cer-1-P are implicated in signaling processes, Cer-1-P stimulates DNA synthesis); Cricetulus griseus [Van Overloop 2007b]
- ceramide + ATP -> ceramide 1-phosphate + ADP (CERK plays a role in cell signalling); Homo sapiens [Graf 2007]
- ceramide + ATP -> ceramide 1-phosphate + ADP (CerK and C1P are involved in many cell functions, including membrane fusion, phagocytosis and degranulation in mast cells); Mus musculus [Tsuji 2008]
- ceramide + ATP -> ceramide 1-phosphate + ADP (CerK has important roles in leukocyte functions, including the role in degranulation of mast cells and the phagocytosis of polymorphonuclear leukocytes); Homo sapiens [Date 2007]
- ceramide + ATP -> ceramide 1-phosphate + ADP (CerK is involved in the regulation of mast cells); Rattus norvegicus [Kumada 2007]
- ceramide + ATP -> ceramide 1-phosphate + ADP (CerK is not necessary for survival but might participate in neuronal functions involving emotional behavior); Mus musculus [Mitsutake 2007]
- ceramide + ATP -> ceramide 1-phosphate + ADP (ceramide 1-phosphate is a sphingolipid that participates in cell signaling, but ceramide kinase is not the only source of ceramide 1-phosphate); Mus musculus [Boath 2008]
- ceramide + ATP -> ceramide 1-phosphate + ADP (ceramide is a key mediator of cellular apoptosis); Homo sapiens [Munagala 2007]
- ceramide + ATP -> ceramide 1-phosphate + ADP (ceramide kinase is a critical mediator of eicosanoid synthesis, and its product, ceramide 1-phosphate, is required for the production of prostaglandins in response to several inflammatory agonists, CERK requires ceramide actively transported to the trans-Golgi network via ceramide transport protein CERT); Homo sapiens [Lamour 2007]
- ceramide + ATP -> ceramide 1-phosphate + ADP (ceramide kinase is important for cellular proliferation and survival, activation of cytosolic phospholipase A2, mast cell degranulation, and phagocytosis); Homo sapiens [Don 2008]
- ceramide + ATP -> ceramide 1-phosphate + ADP (ceramide kinase is not the only source of ceramide 1-phosphate, ceramide kinase is important for neutrophil homeostasis, ceramide kinase is important for the defense against Streptococcus pneumoniae infections); Mus musculus [Graf 2008b]
- ceramide + ATP -> ceramide 1-phosphate + ADP (increased ceramide 1-phosphate during phagocytosis enhances phagocytosis and phagolysosome formation in COS-1 cells expressing hCERK); Homo sapiens [Hinkovska-Galcheva 2008]
- ceramide + ATP -> ceramide 1-phosphate + ADP (involvement in inflammatory processes and cell growth); Homo sapiens [Graf 2008a]
- ceramide + ATP -> ceramide 1-phosphate + ADP (key enzyme for controlling ceramide levels); Homo sapiens [Graf 2008c]

Substrates and products:
- 2-amino-1-hexadecanol, 1-O-hexadecyl-2-deoxy-2-amino-sn-glycerol, N-tetradecanoyl-2(R)-pyrrolidine-methanol, N-tetradecanoyl-(R)-serine, N-tetradecanoyl-3-hydroxypyrrolidin, N-tetradecanoyl-4-amino-1-butanol, N-tetradecanoyl-3-amino-1-propanol, N-tetradecanoyl-(S)-serine, N-tetradecanoyl-2-benzylserine, N-tetradecanoyl3-phenylserine, N-tetradecanoyl-3-amino-tyrosine, N-tetradecanoyl-1-amino-2-naphthol-4-sulfonic acid, N-tetradecanoyl-3-hydroxy-anthranilic acid, N-tetradecanoyl-4-aminophenol, N-tetradecanoyl-diethanolamine, N-tetradecanoyl-ethanolamine, and N-tetradecanoyl-(S)-phenylalaninol are no substrates; Homo sapiens [Van Overloop 2006]
- activity of CerK in cells is measured by the formation of NBD-C1P from a substrate NBD-ceramide; Homo sapiens [Hori 2020]
- does not bind to lysophosphatidic acid, lysophosphocholine, sphingosine 1-phosphate, phosphatidylethanolamine, phosphatidylcholine, phosphatidic acid, or phosphatidylserine; Homo sapiens [Kim 2006]
- no activity with GTP, no activity with sphingosine and sphinganine, and with diacylglycerol; Homo sapiens [Baumruker 2005]
- substrate specificity and stereochemistry, overview, methylation of the primary hydroxyl group results in loss of activity, the enzyme can use both ceramides with long saturated and long unsaturated fatty acyl chains; Homo sapiens [Wijesinghe 2005]
- substrate specificity, stereochemistry; Homo sapiens [Van Overloop 2006]
- the enzyme forms intracellular complexes with calmodulin; Mus musculus [Mitsutake 2005]
- alpha-OH-C24:0 phytoceramide + ATP -> alpha-OH-C24:0 phytoceramide 1-phosphate + ADP; Homo sapiens [Wijesinghe 2007]
- alpha-OH-D-erythro-C6:0 ceramide + ATP -> alpha-OH-D-erythro-C6:0 ceramide 1-phosphate + ADP; Homo sapiens [Wijesinghe 2007]
- ATP + 3-O-methyl C16:0 ceramide -> ADP + 3-O-methyl C16:0 ceramide 1-phosphate (very low activity); Homo sapiens [Wijesinghe 2005]
- ATP + C16-ceramide -> ADP + C16-ceramide 1-phosphate (lower activity); Homo sapiens [Baumruker 2005]
- ATP + C18-ceramide -> ADP + C18-ceramide 1-phosphate (lower activity); Homo sapiens [Baumruker 2005]
- ATP + C2-ceramide -> ADP + C2-ceramide 1-phosphate; Homo sapiens [Van Overloop 2007a]
- ATP + C8-ceramide -> ADP + C8-ceramide 1-phosphate (best substrate); Homo sapiens [Baumruker 2005]
- ATP + C8-dihydroceramide -> ADP + C8-dihydroceramide 1-phosphate (high activity); Homo sapiens [Baumruker 2005]
- ATP + C8-phytoceramide -> ADP + C8-phytoceramide 1-phosphate (high activity); Homo sapiens [Baumruker 2005]
- ATP + ceramide -> ADP + ceramide 1-phosphate; Homo sapiens [Yokota 2004, Kim 2006, Inagaki 2006, Graf 2007, Rovina 2006, Mitra 2007, Lamour 2007]
- ATP + ceramide -> ADP + ceramide 1-phosphate (in vitro substrate delivery of short chain ceramides requires bovine serum albumin, and a mixed micellar form consisting of octylglucoside and cardiolipin for long chain ceramides, choice of delivery system is important for in vitro activity); Homo sapiens [Van Overloop 2006]
- ATP + ceramide -> ADP + ceramide 1-phosphate (no activity sphingosine, D,L-threo-dihydrosphingosine, N,N-dimethylsphingosine and phyto-sphingosine); Homo sapiens [Sugiura 2002]
- ATP + ceramide -> ADP + ceramide 1-phosphate (no activity with 1,2-diacylglycerol); Homo sapiens [Kolesnick 1990]
- ATP + ceramide -> ADP + ceramide 1-phosphate (other name n-acyl-sphingosine, no activity with CTP, CDPcholine and UDPglucose); Rattus norvegicus [Bajjalieh 1989]
- ATP + ceramide -> ADP + ceramide 1-phosphate (stereospecific ceramide substrate recognition, the C4-5 trans double bond is important for substrate recognition, a minimum of 12C-acyl chain is required for activity); Homo sapiens [Wijesinghe 2005]
- ATP + ceramide -> ADP + ceramide 1-phosphate (the enzyme is specific for the cramide backbone, acylation of amino group in position 2 is required); Homo sapiens [Baumruker 2005]
- ATP + ceramide -> ADP + ceramide 1-phosphate (the pleckstrin homology domain is essential for activity, binding of liposomes); Homo sapiens [Carre 2004]
- ATP + D-erythro-C6:0 ceramide -> ADP + D-erythro-C6:0 ceramide 1-phosphate (very low activity); Homo sapiens [Wijesinghe 2005]
- ATP + D-erythro-N-hexanoyl-sphinganine -> ADP + D-erythro-N-hexanoyl-sphinganine 1-phosphate; Homo sapiens [Van Overloop 2006]
- ATP + D-erythro-N-hexanoyl-sphingenine -> ADP + D-erythro-N-hexanoyl-sphingenine 1-phosphate; Homo sapiens [Van Overloop 2006]
- ATP + D-eythro-C10:0 ceramide -> ADP + D-eythro-C10:0 ceramide 1-phosphate; Homo sapiens [Wijesinghe 2005]
- ATP + D-eythro-C12:0 ceramide -> ADP + D-eythro-C12:0 ceramide 1-phosphate; Homo sapiens [Wijesinghe 2005]
- ATP + D-eythro-C14:0 ceramide -> ADP + D-eythro-C14:0 ceramide 1-phosphate (best substrate); Homo sapiens [Wijesinghe 2005]
- ATP + D-eythro-C16:0 (R)-alpha-hydroxyceramide -> ADP + D-eythro-C16:0 (R)-alpha-hydroxyceramide 1-phosphate (low activity); Homo sapiens [Wijesinghe 2005]
- ATP + D-eythro-C16:0 (S)-alpha-hydroxyceramide -> ADP + D-eythro-C16:0 (S)-alpha-hydroxyceramide 1-phosphate (very low activity); Homo sapiens [Wijesinghe 2005]
- ATP + D-eythro-C16:0 ceramide -> ADP + D-eythro-C16:0 ceramide 1-phosphate; Homo sapiens [Lamour 2007]
- ATP + D-eythro-C16:0 ceramide -> ADP + D-eythro-C16:0 ceramide 1-phosphate (high activity); Homo sapiens [Wijesinghe 2005]
- ATP + D-eythro-C16:0 dehydroceramide -> ADP + D-eythro-C16:0 dehydroceramide 1-phosphate; Homo sapiens [Wijesinghe 2005]
- ATP + D-eythro-C16:0 dihydroceramide -> ADP + D-eythro-C16:0 dihydroceramide 1-phosphate; Homo sapiens [Wijesinghe 2005]
- ATP + D-eythro-C16:0 urea ceramide -> ADP + D-eythro-C16:0 urea ceramide 1-phosphate (low activity, no activity with L-e-C16:0 urea ceramide); Homo sapiens [Wijesinghe 2005]
- ATP + D-eythro-C16:0-cis ceramide -> ADP + D-eythro-C16:0-cis ceramide 1-phosphate (low activity); Homo sapiens [Wijesinghe 2005]
- ATP + D-eythro-C18:0 ceramide -> ADP + D-eythro-C18:0 ceramide 1-phosphate; Homo sapiens [Lamour 2007]
- ATP + D-eythro-C18:0 ceramide -> ADP + D-eythro-C18:0 ceramide 1-phosphate (high activity); Homo sapiens [Wijesinghe 2005]
- ATP + D-eythro-C18:0 phytoceramide -> ADP + D-eythro-C18:0 phytoceramide 1-phosphate; Homo sapiens [Wijesinghe 2005]
- ATP + D-eythro-C20:0 ceramide -> ADP + D-eythro-C20:0 ceramide 1-phosphate; Homo sapiens [Lamour 2007]
- ATP + D-eythro-C24:0 ceramide -> ADP + D-eythro-C24:0 ceramide 1-phosphate; Homo sapiens [Wijesinghe 2005]
- ATP + D-eythro-C24:1 ceramide -> ADP + D-eythro-C24:1 ceramide 1-phosphate; Homo sapiens [Wijesinghe 2005]
- ATP + D-eythro-C8:0 ceramide -> ADP + D-eythro-C8:0 ceramide 1-phosphate (low activity); Homo sapiens [Wijesinghe 2005]
- ATP + diacylglycerol -> ADP + diacylglycerol 1-phosphate; Homo sapiens [Inagaki 2006]
- ATP + hexadecanoylceramide -> ADP + hexadecanoylceramide 1-phosphate (C8 acyl chain, slightly higher activity than with natural ceramide); Homo sapiens [Sugiura 2002]
- ATP + hexanoylceramide -> ADP + hexanoylceramide 1-phosphate (C6 acyl chain, similar activity than with natural ceramide, very low activity with C2-ceramide and C6-dihydroceramide, no activity with C2-dihydroceramide); Homo sapiens [Sugiura 2002]
- ATP + N-acetyl-D-erythro-sphingenine -> ADP + N-acetyl-D-erythro-sphingenine 1-phosphate; Homo sapiens [Van Overloop 2006]
- ATP + N-acetyl-sphingenine -> ADP + N-acetyl-sphingenine 1-phosphate; Homo sapiens [Van Overloop 2006]
- ATP + N-hexadecanoyl-sphingenine -> ADP + N-hexadecanoyl-sphingenine 1-phosphate (very low activity); Homo sapiens [Van Overloop 2006]
- ATP + N-hexanoyl-1-O-hexadecyl-2-deoxy-2-amino-sn-glycerol -> ADP + ?; Homo sapiens [Van Overloop 2006]
- ATP + N-hexanoyl-D-erythro-sphingenine -> ADP + N-hexanoyl-D-erythro-sphingenine 1-phosphate (best substrate); Homo sapiens [Van Overloop 2006]
- ATP + N-hexanoyl-sphingenine -> ADP + N-hexanoyl-sphingenine 1-phosphate; Homo sapiens [Van Overloop 2006]
- ATP + N-tetradecanoyl-(2S)-amino-butan-1-ol -> ADP + ?; Homo sapiens [Van Overloop 2006]
- ATP + N-tetradecanoyl-(2S)-amino-hexadecan-1-ol -> ADP + ?; Homo sapiens [Van Overloop 2006]
- ATP + N-tetradecanoyl-2-amino-1-butanol -> ADP + ?; Homo sapiens [Van Overloop 2006]
- ATP + N-tetradecanoyl-2S-amino-1-butanol -> ADP + ?; Homo sapiens [Van Overloop 2006]
- ATP + octanoylceramide -> ADP + octanoylceramide 1-phosphate (C8 acyl chain, higher activity than with natural ceramide); Homo sapiens [Sugiura 2002]
- ATP + octanoyldihydroceramide -> ADP + octanoyldihydroceramide 1-phosphate (C8 acyl chain, slightly higher activity than with natural ceramide); Homo sapiens [Sugiura 2002]
- ATP + stearoylceramide -> ADP + stearoylceramide 1-phosphate; Rattus norvegicus [Bajjalieh 1989]
- C12-ceramide + ATP -> C12-ceramide 1-phosphate + ADP; Homo sapiens [Munagala 2007]
- C16-ceramide + ATP -> C16-ceramide 1-phosphate + ADP; Homo sapiens [Graf 2007]
- C2-ceramide + ATP -> C2-ceramide 1-phosphate + ADP; Homo sapiens [Graf 2007]
- C2-ceramide + ATP -> C2-ceramide 1-phosphate + ADP (C2-Cer is a potent inducer of cell death in CerK-expressing cells); Homo sapiens [Graf 2008a]
- C26:0 phytoceramide + ATP -> C26:0 phytoceramide 1-phosphate + ADP; Homo sapiens [Wijesinghe 2007]
- C8-ceramide + ATP -> C8-ceramide 1-phosphate + ADP; Homo sapiens [Graf 2007]
- ceramide + ATP -> ceramide 1-phosphate + ADP; Homo sapiens, Mus musculus, Cricetulus griseus, Rattus norvegicus [Graf 2007, Lamour 2007, Don 2008, Graf 2008a, Munagala 2007, Mitsutake 2007, Van Overloop 2007b, Kumada 2007, Tsuji 2008, Date 2007, Boath 2008, Graf 2008b, Hinkovska-Galcheva 2008, Wijesinghe 2007, Graf 2008c]
- D-erythro-C12:0 ceramide + ATP -> D-erythro-C12:0 ceramide 1-phosphate + ADP; Homo sapiens [Wijesinghe 2007]
- D-erythro-C14:0 ceramide + ATP -> D-erythro-C14:0 ceramide 1-phosphate + ADP; Homo sapiens [Wijesinghe 2007]
- D-erythro-C16:0 ceramide + ATP -> D-erythro-C16:0 ceramide 1-phosphate + ADP (used for kinetic analysis of ceramide kinase activity); Homo sapiens [Wijesinghe 2007]
- D-erythro-C2:0 ceramide + ATP -> D-erythro-C2:0 ceramide 1-phosphate + ADP; Homo sapiens [Wijesinghe 2007]
- D-erythro-C2:0 dihydroceramide + ATP -> D-erythro-C2:0 dihydroceramide 1-phosphate + ADP; Homo sapiens [Wijesinghe 2007]
- D-erythro-C6:0 ceramide + ATP -> D-erythro-C6:0 ceramide 1-phosphate + ADP; Homo sapiens [Wijesinghe 2007]
- D-erythro-C6:0 dihydroceramide + ATP -> D-erythro-C6:0 dihydroceramide 1-phosphate + ADP; Homo sapiens [Wijesinghe 2007]
- D-erythro-N-hexanoyl-sphingenine + ATP -> D-erythro-N-hexanoyl-sphingenine 1-phosphate + ADP (D-erythro isomer of C6-ceramide, the specific CERK activity in cells exposed for 16-18 h to 0.005 mM C6-ceramide dropped to 18.7%); Cricetulus griseus [Van Overloop 2007b]
- D-threo-C6-ceramide + ATP -> D-threo-C6-ceramide 1-phosphate + ADP (no or only weakly decrease of the specific CERK activity); Cricetulus griseus [Van Overloop 2007b]
- GTP + ceramide -> GDP + ceramide 1-phosphate (26% of the activity with ATP at 1 mM); Rattus norvegicus [Bajjalieh 1989]
- L-erythro-C6-ceramide + ATP -> L-erythro-C6-ceramide 1-phosphate + ADP (no or only weakly decrease of the specific CERK activity); Cricetulus griseus [Van Overloop 2007b]
- L-threo-C6-ceramide + ATP -> L-threo-C6-ceramide 1-phosphate + ADP (no or only weakly decrease of the specific CERK activity); Cricetulus griseus [Van Overloop 2007b]
- N-((4-(4,4-difluoro-5-(2-thienyl)-4-bora-3alpha,4alpha-diaza-s-indacene-3-yl)phenoxy)acetyl)sphingosine + ATP -> N-((4-(4,4-difluoro-5- (2-thienyl)-4- bora-3a,4a-diaza-s-indacene-3-yl)phenoxy)acetyl)sphingosine 1-phosphate + ADP (TRB-ceramide); Mus musculus [Boath 2008]
- N-(12-((7-nitro-2-1,3-benzoxadiazol-4-yl)amino)dodecanoyl)-D-erythro-sphingosine + ATP -> N-(12-((7-nitro-2-1,3-benzoxadiazol-4-yl)amino)dodecanoyl)-D-erythro-sphingosine 1-phosphate + ADP (C12-NBD ceramide); Homo sapiens [Don 2008]
- N-(5-(5,7-dimethyl-BODIPY)-L-pentanoyl)-D-erythrosphingosine + ATP -> N-(5-(5,7-dimethyl-BODIPY)-L-pentanoyl)-D-erythrosphingosine 1-phosphate + ADP (DMB-C5 ceramide); Mus musculus [Boath 2008]
- N-(6-((7-nitro-2-1,3-benzoxadiazol-4-yl)amino)hexanoyl)-D-erythro-sphingosine + ATP -> N-(6-((7-nitro-2-1,3-benzoxadiazol-4-yl)amino)hexanoyl)-D-erythro-sphingosine 1-phosphate + ADP (C6-NBD ceramide); Homo sapiens [Don 2008]
- N-(6-((7-nitro-2-1,3-benzoxadiazol-4-yl)amino)hexanoyl)-D-erythro-sphingosine + ATP -> N-(6-((7-nitro-2-1,3-benzoxadiazol-4-yl)amino)hexanoyl)-D-erythro-sphingosine 1-phosphate + ADP (C6-ceramide); Homo sapiens [Lidome 2008]
- N-(7-(4-nitrobenzo-2-oxa-1,3-diazole))-6-aminocaproyl-D-erythro-sphingosine + ATP -> N-(7-(4-nitrobenzo-2-oxa-1,3-diazole))-6-aminocaproyl-D-erythro-sphingosine 1-phosphate + ADP (NBD-ceramide; product: NBD-ceramide 1-phosphate); Homo sapiens [Lidome 2008]
- N-(7-(4-nitrobenzo-2-oxa-1,3-diazole))-6-aminocaproyl-D-erythrosphingosine + ATP -> N-(7-(4-nitrobenzo-2-oxa-1,3-diazole))-6-aminocaproyl-D-erythrosphingosine 1-phosphate + ADP; Mus musculus [Graf 2008b]
- N-(7-(4-nitrobenzo-2-oxa-1,3-diazole))-6-aminocaproyl-D-erythrosphingosine + ATP -> N-(7-(4-nitrobenzo-2-oxa-1,3-diazole))-6-aminocaproyl-D-erythrosphingosine 1-phosphate + ADP (NBD-Cer, NBD-C6 ceramide); Mus musculus [Boath 2008]
- N-(8-((7-nitro-2-1,3-benzoxadiazol-4-yl)amino)octanoyl)-D-erythro-sphingosine + ATP -> N-(8-((7-nitro-2-1,3-benzoxadiazol-4-yl)amino)octanoyl)-D-erythro-sphingosine 1-phosphate + ADP (C8-ceramide); Homo sapiens [Lidome 2008]
- N-hexanoyl-sphinganine + ATP -> N-hexanoyl-sphinganine 1-phosphate + ADP (C6-dihydroceramide); Cricetulus griseus [Van Overloop 2007b]
- N-octyl-sphingenine + ATP -> N-octyl-sphingenine 1-phosphate + ADP (C8-ceramine, no or only weakly decrease of the specific CERK activity); Cricetulus griseus [Van Overloop 2007b]

References:
[Bajjalieh 1989] Bajjalieh, S.M.; Martin, T.F.J.; Floor, E. Synaptic vesicle ceramide kinase. A calcium-stimulated lipid kinase that co-purifies with brain synaptic vesicles (1989), J. Biol. Chem., 264, 14354-14360.
[Kolesnick 1990] Kolesnick, R.N.; Hemer, M.R. Characterization of a ceramide kinase activity from human leukemia (HL-60) cells. Separation from diacylglycerol kinase activity (1990), J. Biol. Chem., 265, 18803-18808.
[Bajjalieh 2000] Bajjalieh, S.; Batchelor, R. Ceramide kinase (2000), Methods Enzymol., 311, 207-215.
[Sugiura 2002] Sugiura, M.; Kono, K.; Liu, H.; Shimizugawa, T.; Minekura, H.; Spiegel, S.; Kohama, T. Ceramide kinase, a novel lipid kinase. Molecular cloning and functional characterization (2002), J. Biol. Chem., 277, 23294-23300.
[Bektas 2003] Bektas, M.; Jolly, P.S.; Milstien, S.; Spiegel, S. A specific ceramide kinase assay to measure cellular levels of ceramide (2003), Anal. Biochem., 320, 259-265.
[Pettus 2003] Pettus, B.J.; Bielawska, A.; Spiegel, S.; Roddy, P.; Hannun, Y.A.; Chalfant, C.E. Ceramide kinase mediates cytokine- and calcium ionophore-induced arachidonic acid release (2003), J. Biol. Chem., 278, 38206-38213.
[Carre 2004] Carre, A.; Graf, C.; Stora, S.; Mechtcheriakova, D.; Csonga, R.; Urtz, N.; Billich, A.; Baumruker, T.; Bornancin, F. Ceramide kinase targeting and activity determined by its N-terminal pleckstrin homology domain (2004), Biochem. Biophys. Res. Commun., 324, 1215-1219.
[Yokota 2004] Yokota, H.; Yatomi, Y.; Mashige, F.; Nakahara, K. Expression of ceramide kinase in hematopoietic cells (2004), Eur. J. Haematol., 73, 307-308.
[Kim 2005] Kim, T.J.; Mitsutake, S.; Kato, M.; Igarashi, Y. The leucine 10 residue in the pleckstrin homology domain of ceramide kinase is crucial for its catalytic activity (2005), FEBS Lett., 579, 4383-4388.
[Baumruker 2005] Baumruker, T.; Bornancin, F.; Billich, A. The role of sphingosine and ceramide kinases in inflammatory responses (2005), Immunol. Lett., 96, 175-185.
[Mitsutake 2004] Mitsutake, S.; Kim, T.J.; Inagaki, Y.; Kato, M.; Yamashita, T.; Igarashi, Y. Ceramide kinase is a mediator of calcium-dependent degranulation in mast cells (2004), J. Biol. Chem., 279, 17570-17577.
[Mitsutake 2005] Mitsutake, S.; Igarashi, Y. Calmodulin is involved in the Ca2+-dependent activation of ceramide kinase as a calcium-sensor (2005), J. Biol. Chem., 280, 40436-40441.
[Wijesinghe 2005] Wijesinghe, D.S.; Massiello, A.; Subramanian, P.; Szulc, Z.; Bielawska, A.; Chalfant, C.E. Substrate specificity of human ceramide kinase (2005), J. Lipid Res., 46, 2706-2716.
[Van Overloop 2006] Van Overloop, H.; Gijsbers, S.; Van Veldhoven, P.P. Further characterization of mammalian ceramide kinase. Substrate delivery and (stereo)specificity, tissue distribution and subcellular localization studies (2006), J. Lipid Res., 47, 268-283.
[Kim 2006] Kim, T.J.; Mitsutake, S.; Igarashi, Y. The interaction between the pleckstrin homology domain of ceramide kinase and phosphatidylinositol 4,5-bisphosphate regulates the plasma membrane targeting and ceramide 1-phosphate levels (2006), Biochem. Biophys. Res. Commun., 342, 611-617.
[Inagaki 2006] Inagaki, Y.; Mitsutake, S.; Igarashi, Y. Identification of a nuclear localization signal in the retinitis pigmentosa-mutated RP26 protein, ceramide kinase-like protein (2006), Biochem. Biophys. Res. Commun., 343, 982-987.
[Graf 2007] Graf, C.; Rovina, P.; Tauzin, L.; Schanzer, A.; Bornancin, F. Enhanced ceramide-induced apoptosis in ceramide kinase overexpressing cells (2007), Biochem. Biophys. Res. Commun., 354, 309-314.
[Rovina 2006] Rovina, P.; Jaritz, M.; Hoefinger, S.; Graf, C.; Devay, P.; Billich, A.; Baumruker, T.; Bornancin, F. A critical beta6-beta7 loop in the pleckstrin homology domain of ceramide kinase (2006), Biochem. J., 400, 255-265.
[Van Overloop 2007a] Van Overloop, H.; Denizot, Y.; Baes, M.; Van Veldhoven, P.P. On the presence of C2-ceramide in mammalian tissues: possible relationship to etherphospholipids and phosphorylation by ceramide kinase (2007), Biol. Chem., 388, 315-324.
[Mitra 2007] Mitra, P.; Maceyka, M.; Payne, S.G.; Lamour, N.; Milstien, S.; Chalfant, C.E.; Spiegel, S. Ceramide kinase regulates growth and survival of A549 human lung adenocarcinoma cells (2007), FEBS Lett., 581, 735-740.
[Lamour 2007] Lamour, N.F.; Stahelin, R.V.; Wijesinghe, D.S.; Maceyka, M.; Wang, E.; Allegood, J.C.; Merrill, A.H.; Cho, W.; Chalfant, C.E. Ceramide kinase uses ceramide provided by ceramide transport protein: localization to organelles of eicosanoid synthesis (2007), J. Lipid Res., 48, 1293-1304.
[Don 2008] Don, A.S.; Rosen, H. A fluorescent plate reader assay for ceramide kinase (2008), Anal. Biochem., 375, 265-271.
[Graf 2008a] Graf, C.; Rovina, P.; Bornancin, F. A secondary assay for ceramide kinase inhibitors based on cell growth inhibition by short-chain ceramides (2008), Anal. Biochem., 384(1), 166-169.
[Munagala 2007] Munagala, N.; Nguyen, S.; Lam, W.; Lee, J.; Joly, A.; McMillan, K.; Zhang, W. Identification of small molecule ceramide kinase inhibitors using a homogeneous chemiluminescence high throughput assay (2007), Assay Drug Dev. Technol., 5, 65-74.
[Mitsutake 2007] Mitsutake, S.; Yokose, U.; Kato, M.; Matsuoka, I.; Yoo, J.M.; Kim, T.J.; Yoo, H.S.; Fujimoto, K.; Ando, Y.; Sugiura, M.; Kohama, T.; Igarashi, Y. The generation and behavioral analysis of ceramide kinase-null mice, indicating a function in cerebellar Purkinje cells (2007), Biochem. Biophys. Res. Commun., 363, 519-524.
[Van Overloop 2007b] Van Overloop, H.; Van Veldhoven, P.P. Ceramide-dependent release of ceramide kinase from cultured cells (2007), Biochem. Biophys. Res. Commun., 364, 169-174.
[Lidome 2008] Lidome, E.; Graf, C.; Jaritz, M.; Schanzer, A.; Rovina, P.; Nikolay, R.; Bornancin, F. A conserved cysteine motif essential for ceramide kinase function (2008), Biochimie, 90, 1560-1565.
[Kumada 2007] Kumada, H.; Mitsutake, S.; Inagaki, Y.; Mitsunaga, S.; Tsuchikawa, H.; Katsumura, S.; Igarashi, Y. Kinetics of the ceramide kinase inhibitor K1, a suppressor of mast-cell activation (2007), Biosci. Biotechnol. Biochem., 71, 2581-2584.
[Lamour 2008] Lamour, N.F.; Chalfant, C.E. Ceramide kinase and the ceramide-1-phosphate/cPLA2alpha interaction as a therapeutic target (2008), Curr. Drug Targets, 9, 674-682.
[Saxena 2008] Saxena, S.; Banerjee, M.; Shirumalla, R.K.; Ray, A. Ceramide kinase: a potential anti-inflammatory target? (2008), Curr. Opin. Investig. Drugs, 9, 455-462.
[Tsuji 2008] Tsuji, K.; Mitsutake, S.; Yokose, U.; Sugiura, M.; Kohama, T.; Igarashi, Y. Role of ceramide kinase in peroxisome proliferator-activated receptor beta-induced cell survival of mouse keratinocytes (2008), FEBS J., 275, 3815-3826.
[Date 2007] Date, T.; Mitsutake, S.; Igarashi, Y. Ceramide kinase expression is altered during macrophage-like cell differentiation of the leukemia cell line HL-60 (2007), In Vitro Cell. Dev. Biol. Anim., 43, 321-323.
[Boath 2008] Boath, A.; Graf, C.; Lidome, E.; Ullrich, T.; Nussbaumer, P.; Bornancin, F. Regulation and traffic of ceramide 1-phosphate produced by ceramide kinase: comparative analysis to glucosylceramide and sphingomyelin (2008), J. Biol. Chem., 283, 8517-8526.
[Graf 2008b] Graf, C.; Zemann, B.; Rovina, P.; Urtz, N.; Schanzer, A.; Reuschel, R.; Mechtcheriakova, D.; Mueller, M.; Fischer, E.; Reichel, C.; Huber, S.; Dawson, J.; Meingassner, J.G.; Billich, A.; Niwa, S.; Badegruber, R.; Van Veldhoven, P.P.; Kinzel, B.; Baumruker, T.; Bornancin, F. Neutropenia with impaired immune response to Streptococcus pneumoniae in ceramide kinase-deficient mice (2008), J. Immunol., 180, 3457-3466.
[Hinkovska-Galcheva 2008] Hinkovska-Galcheva, V.; Clark, A.; VanWay, S.; Huang, J.B.; Hiraoka, M.; Abe, A.; Borofsky, M.; Kunkel, R.G.; Shanley, T.; Shayman, J.A.; Lanni, F.; Petty, H.R.; Boxer, L.A. Ceramide kinase promotes Ca2+ signaling near IgG-opsonized targets and enhances phagolysosomal fusion in COS-1 cells (2008), J. Lipid Res., 49, 531-542.
[Wijesinghe 2007] Wijesinghe, D.S.; Lamour, N.F.; Gomez-Munoz, A.; Chalfant, C.E. Ceramide kinase and ceramide-1-phosphate (2007), Methods Enzymol., 434, 265-292.
[Graf 2008c] Graf, C.; Klumpp, M.; Habig, M.; Rovina, P.; Billich, A.; Baumruker, T.; Oberhauser, B.; Bornancin, F. Targeting ceramide metabolism with a potent and specific ceramide kinase inhibitor (2008), Mol. Pharmacol., 74, 925-932.
[Rovina 2009] Rovina, P.; Schanzer, A.; Graf, C.; Mechtcheriakova, D.; Jaritz, M.; Bornancin, F. Subcellular localization of ceramide kinase and ceramide kinase-like protein requires interplay of their Pleckstrin Homology domain-containing N-terminal regions together with C-terminal domains (2009), Biochim. Biophys. Acta, 1791, 1023-1030.
[Shimizu 2009] Shimizu, M.; Tada, E.; Makiyama, T.; Yasufuku, K.; Moriyama, Y.; Fujino, H.; Nakamura, H.; Murayama, T. Effects of ceramide, ceramidase inhibition and expression of ceramide kinase on cytosolic phospholipase A2alpha; additional role of ceramide-1-phosphate in phosphorylation and Ca2+ signaling (2009), Cell. Signal., 21, 440-447.
[Ruckhaeberle 2009] Ruckhaeberle, E.; Karn, T.; Rody, A.; Hanker, L.; Gaetje, R.; Metzler, D.; Holtrich, U.; Kaufmann, M. Gene expression of ceramide kinase, galactosyl ceramide synthase and ganglioside GD3 synthase is associated with prognosis in breast cancer (2009), J. Cancer Res. Clin. Oncol., 135, 1005-1013.
[Murakami 2010] Murakami, M.; Ito, H.; Hagiwara, K.; Yoshida, K.; Sobue, S.; Ichihara, M.; Takagi, A.; Kojima, T.; Tanaka, K.; Tamiya-Koizumi, K.; Kyogashima, M.; Suzuki, M.; Banno, Y.; Nozawa, Y.; Murate, T. ATRA inhibits ceramide kinase transcription in a human neuroblastoma cell line, SH-SY5Y cells: The role of COUP-TFI (2010), J. Neurochem., 112, 511-520.
[Chen 2010] Chen, W.Q.; Graf, C.; Zimmel, D.; Rovina, P.; Krapfenbauer, K.; Jaritz, M.; Parker, P.J.; Lubec, G.; Bornancin, F. Ceramide kinase profiling by mass spectrometry reveals a conserved phosphorylation pattern downstream of the catalytic site (2010), J. Proteome Res., 9, 420-429.
[Niwa 2009] Niwa, S.; Graf, C.; Bornancin, F. Ceramide kinase deficiency impairs microendothelial cell angiogenesis in vitro (2009), Microvasc. Res., 77, 389-393.
[Dasgupta 2009] Dasgupta, U.; Bamba, T.; Chiantia, S.; Karim, P.; Tayoun, A.N.; Yonamine, I.; Rawat, S.S.; Rao, R.P.; Nagashima, K.; Fukusaki, E.; Puri, V.; Dolph, P.J.; Schwille, P.; Acharya, J.K.; Acharya, U. Ceramide kinase regulates phospholipase C and phosphatidylinositol 4, 5, bisphosphate in phototransduction (2009), Proc. Natl. Acad. Sci. USA, 106, 20063-20068.
[Bini 2012] Bini, F.; Frati, A.; Garcia-Gil, M.; Battistini, C.; Granado, M.; Martinesi, M.; Mainardi, M.; Vannini, E.; Luzzati, F.; Caleo, M.; Peretto, P.; Gomez-Munoz, A.; Meacci, E. New signalling pathway involved in the anti-proliferative action of vitamin D3 and its analogues in human neuroblastoma cells. A role for ceramide kinase (2012), Neuropharmacology, 63, 524-537.
[Mitsutake 2010] Mitsutake, S.; Kumada, H.; Soga, M.; Hurue, Y.; Asanuma, F.; Nagira, M.; Deguchi, M.; Date, T.; Yokose, U.; Inagaki, Y.; Sugiura, M.; Kohama, T.; Igarashi, Y. Ceramide kinase is not essential but might act as an Ca2+-sensor for mast cell activation (2010), Prostaglandins Other Lipid Mediat., 93, 109-112.
[Payne 2014] Payne, A.W.; Pant, D.K.; Pan, T.C.; Chodosh, L.A. Ceramide kinase promotes tumor cell survival and mammary tumor recurrence (2014), Cancer Res., 74, 6352-6363.
[Pastukhov 2014] Pastukhov, O.; Schwalm, S.; Roemer, I.; Zangemeister-Wittke, U.; Pfeilschifter, J.; Huwiler, A. Ceramide kinase contributes to proliferation but not to prostaglandin E2 formation in renal mesangial cells and fibroblasts (2014), Cell. Physiol. Biochem., 34, 119-133.
[Mietla 2013] Mietla, J.A.; Wijesinghe, D.S.; Hoeferlin, L.A.; Shultz, M.D.; Natarajan, R.; Fowler, A.A.; Chalfant, C.E. Characterization of eicosanoid synthesis in a genetic ablation model of ceramide kinase (2013), J. Lipid Res., 54, 1834-1847.
[Wijesinghe 2014] Wijesinghe, D.S.; Brentnall, M.; Mietla, J.A.; Hoeferlin, L.A.; Diegelmann, R.F.; Boise, L.H.; Chalfant, C.E. Ceramide kinase is required for a normal eicosanoid response and the subsequent orderly migration of fibroblasts (2014), J. Lipid Res., 55, 1298-1309.
[Simanshu 2013] Simanshu, D.K.; Kamlekar, R.K.; Wijesinghe, D.S.; Zou, X.; Zhai, X.; Mishra, S.K.; Molotkovsky, J.G.; Malinina, L.; Hinchcliffe, E.H.; Chalfant, C.E.; Brown, R.E.; Patel, D.J. Non-vesicular trafficking by a ceramide-1-phosphate transfer protein regulates eicosanoids (2013), Nature, 500, 463-467.
[Yu 2019] Yu, J.; Kim, H.M.; Kim, K.P.; Son, Y.; Kim, M.S.; Park, K.S. Ceramide kinase regulates the migration of bone marrow-derived mesenchymal stem cells (2019), Biochem. Biophys. Res. Commun., 508, 361-367 .
[Hori 2020] Hori, M.; Gokita, M.; Yasue, M.; Honda, T.; Kohama, T.; Mashimo, M.; Nakamura, H.; Murayama, T. Down-regulation of ceramide kinase via proteasome and lysosome pathways in PC12 cells by serum withdrawal its protection by nerve growth factor and role in exocytosis (2020), Biochim. Biophys. Acta, 1867, 118714 .
[Won 2018] Won, J.H.; Kim, S.K.; Shin, I.C.; Ha, H.C.; Jang, J.M.; Back, M.J.; Kim, D.K. Dopamine transporter trafficking is regulated by neutral sphingomyelinase 2/ceramide kinase (2018), Cell. Signal., 44, 171-187 .
[Kukreti 2020] Kukreti, H.; Amuthavalli, K. MicroRNA-34a causes ceramide accumulation and effects insulin signaling pathway by targeting ceramide kinase (CERK) in aging skeletal muscle (2020), J. Cell. Biochem., 121, 3070-3089 .
[Newcomb 2018] Newcomb, B.; Rhein, C.; Mileva, I.; Ahmad, R.; Clarke, C.J.; Snider, J.; Obeid, L.M.; Hannun, Y.A. Identification of an acid sphingomyelinase ceramide kinase pathway in the regulation of the chemokine CCL5 (2018), J. Lipid Res., 59, 1219-1229 .
[Yang 2019] Yang, Y.B.; Yin, J.; Huang, L.Q.; Li, J.; Chen, D.K.; Yao, N. Salt enhances disease resistance and suppresses cell death in ceramide kinase mutants (2019), Plant Physiol., 181, 319-331 .